2-Biphenylol (cpd01642) in ModelSEED biochemistry

formula C12H10O, charge 0, mass 170.0; SMILES Oc1ccccc1-c1ccccc1; InChIKey LLEMOWNGBBNAJR-UHFFFAOYSA-N

Synonyms: (1,1-biphenyl)-2-ol; 1,1'-biphenyl-2-ol; 2-Hydroxybiphenyl; 2-Phenylphenol; 2-hydroxybiphenyl; 2-hydroxydiphenyl; 2-phenylphenol; HBP

KEGG C02499; MetaCyc CPD-946; ChEBI 17043

Formed in:
- H2O + 2'-Hydroxybiphenyl-2-sulfinate => Sulfite + 2-Biphenylol (rxn05060, EC 3.13.1.3)
Consumed in:
- NADH + O2 + H+ + 2-Biphenylol => H2O + NAD + 3-Phenylcatechol (rxn02786, EC 1.14.13.44)
- 2-Biphenylol => beta-D-Fructose 1,6-bisphosphate (rxn31055)
- 2-Biphenylol => 2 Phosphate + 2-Carboxy-D-arabinitol (rxn31056)